mTOR signalling in the cell at a glance
Directly imaging the localisation and photosensitization properties of the pan-mTOR inhibitor, AZD2014, in living cancer cells. Abdullah R. Ahmed, et al. J Photochem Photobiol B. 2020 Dec;213:112055. PMC7762844, F1

mTOR signalling in the cell at a glance. A) Blue filled circles show the mTORC1 protein and pathway, yellow filled circles show mTORC2 and its pathway. Green arrows show activation, red arrows show inhibition. (P) shows phosphorylation (activation). B) Chemical structure of AZD2014. (For interpretation of the references to colour in this figure legend, the reader is referred to the web version of this article.)

Text mining of the figure suggests these Homo sapiens genes: TSC1, TSC2, RHEB, DEPTOR, SGK1
Text mining of the figure suggests these Mus musculus genes: Tsc1, Tsc2, Mlst8, Rheb, Mtor, Rictor, Deptor, Sgk1
